Candidate Homo sapiens genes, from OCR of the figure and alias matching: ABI1, ABI2, TF, EBF2, EBF1, BIN2

Caption: Transcription, metabolome co-enrichment of plant hormone signal transduction pathways
Paper: Integrative Analyses Reveal the Physiological and Molecular Role of Prohexadione Calcium in Regulating Salt Tolerance in Rice. Rui Deng, et al. Int J Mol Sci. 2024 Aug;25(16). PMC11354818, F12
Pathway figure: Integrative Analyses Reveal the Physiological and Molecular Role of Prohexadione Calcium in Regulating Salt Tolerance in Rice
